CPS1-IT1 (Homo sapiens): relations recorded in Comparative Toxicogenomics Database
This database curates links between chemicals and genes. Its gene-to-gene pairs are inferred by rule, often only because both genes are linked to the same chemical, so the cited papers may not show a direct effect.

CPS1-IT1 is affected by CGP 52608 [PMID 28238834]; Resveratrol [PMID 23557933]; benzo[a]pyrene [PMID 22316170]; copper(II) sulfate [PMID 19549813]; valproic acid [PMID 29154799].
CPS1-IT1 is in a complex with RORA.